DTTP biosynthesis in Escherichia coli O17:K52:H18 (strain UMN026 / ExPEC)

Class: Pyrimidine metabolism

Member: Thymidylate synthase, gene thyA (ECUMN_3154), UniProt B7N759, EC 2.1.1.45
  dUMP + (6R)-5,10-methylene-5,6,7,8-tetrahydrofolate = 7,8-dihydrofolate + dTMP [RHEA:12104]
  Location: Cytoplasm
  Evidence for the pathway: by sequence model
